# probable transporter (PA2938)

Organism: Pseudomonas aeruginosa PAO1
Location: Cytoplasmic Membrane
General function: transmembrane transport, transport
Specific function: transporter activity